Left side:
- N-(9Z-octadecenoyl)-sn-glycero-3-phosphoethanolamine [N-oleoyl-sn-glycero-3-phosphoethanolamine(1−)]: CHEBI:85229; formula C23H45NO7P, charge -1; SMILES CCCCCCCC/C=C\CCCCCCCC(=O)NCCOP(=O)([O-])OC[C@H](O)CO
- H2O [water]: CHEBI:15377; formula H2O, charge 0; SMILES O
Right side:
- N-(9Z-octadecenoyl) ethanolamine [oleoyl ethanolamide]: CHEBI:71466; formula C20H39NO2, charge 0; SMILES CCCCCCCC/C=C\CCCCCCCC(=O)NCCO
- sn-glycerol 3-phosphate [sn-glycerol 3-phosphate(2−)]: CHEBI:57597; formula C3H7O6P, charge -2; SMILES O=P([O-])([O-])OC[C@H](O)CO
- H(+) [hydron]: CHEBI:15378; formula H, charge 1; SMILES [H+]
Reaction SMILES (left to right): CCCCCCCC/C=C\CCCCCCCC(=O)NCCOP(=O)([O-])OC[C@H](O)CO.[H]O[H]>>CCCCCCCC/C=C\CCCCCCCC(=O)NCCO.O=P([O-])([O-])OC[C@H](O)CO.[H+]
Status: approved, chemically balanced.

Enzymes curated in Swiss-Prot (4 proteins, 4 organisms):
- Mus musculus (Mouse): Gde1, Glycerophosphodiester phosphodiesterase 1 (Q9JL56; physiological direction left-to-right; experimental; PMID:18227059)
- Bos taurus (Bovine): GDE1, Glycerophosphodiester phosphodiesterase 1 (Q3T0T0; physiological direction left-to-right; by similarity)
- Homo sapiens (Human): GDE1, Glycerophosphodiester phosphodiesterase 1 (Q9NZC3; physiological direction left-to-right; by similarity)
- Rattus norvegicus (Rat): Gde1, Glycerophosphodiester phosphodiesterase 1 (Q9JL55; physiological direction left-to-right; by similarity)

Literature: PMID:18227059

These participants make up RHEA:45432: N-(9Z-octadecenoyl)-sn-glycero-3-phosphoethanolamine + H2O = N-(9Z-octadecenoyl) ethanolamine + sn-glycerol 3-phosphate + H(+)
